Organism: Homo sapiens

Ligands in cell-cell communication lists:
APOA1 (Apolipoprotein A-I): listed by Cellinker (via LIANA)
FSTL1 (Follistatin-related protein 1): listed by ConnectomeDB2025; PMID 22265692
ITGA4+ITGB1: listed by Baccin 2019 (via LIANA)
S100A9 (Protein S100-A9): listed by ConnectomeDB2025; PMID 27228163
TLR2 (Toll-like receptor 2): listed by Cellinker (via LIANA)

Receptor: CD14
Protein name: Monocyte differentiation antigen CD14